CTP biosynthesis via de novo pathway in Xanthomonas citri pv. citri (strain 306)

Class: Pyrimidine metabolism

Sub-pathway: UDP from UMP (UMPK route)
Step 1 of 1: Uridylate kinase, gene pyrH (XAC1419), UniProt P59008, EC 2.7.4.22
  UMP + ATP = UDP + ADP [RHEA:24400]
  Regulation: Inhibited by UTP.
  Location: Cytoplasm
  Evidence for the pathway: by sequence model

Sub-pathway: CTP from UDP
Step 2 of 2: CTP synthase, gene pyrG (XAC1716), UniProt Q8PLS3, EC 6.3.4.2
  UTP + L-glutamine + ATP + H2O = CTP + L-glutamate + ADP + phosphate + 2 H(+) [RHEA:26426]
  L-glutamine + H2O = L-glutamate + NH4(+) [RHEA:15889]
  UTP + NH4(+) + ATP = CTP + ADP + phosphate + 2 H(+) [RHEA:16597]
  Regulation: Allosterically activated by GTP, when glutamine is the substrate; GTP has no effect on the reaction when ammonia is the substrate. The allosteric effector GTP functions by stabilizing the protein conformation that binds the tetrahedral intermediate(s) formed during glutamine hydrolysis. Inhibited by the product CTP, via allosteric rather than competitive inhibition.
  Evidence for the pathway: by sequence model
